Pathway: L-leucine biosynthesis
Organism: Azotobacter vinelandii (strain DJ / ATCC BAA-1303)

Class: Amino-acid biosynthesis

Sub-pathway: L-leucine from 3-methyl-2-oxobutanoate
Step 1 of 4: 2-isopropylmalate synthase, gene leuA (Avin_40120), UniProt C1DE40, EC 2.3.3.13
  3-methyl-2-oxobutanoate + acetyl-CoA + H2O = (2S)-2-isopropylmalate + CoA + H(+) [RHEA:21524]
  Cofactors: Mg(2+)
  Location: Cytoplasm
  Evidence for the pathway: by sequence model
